One subsystem of iECUMN_1333, a genome-scale metabolic model of Escherichia coli UMN026: 47 reactions and 25 genes.

- 1,4-alpha-D-glucan [extracellular space] => 1,4-alpha-D-glucan [periplasm]. 1,4-alpha-D-glucan transport via diffusion (extracellular to periplasm) irreversible (EC 2.4.1.161), encoded by lamB [ECUMN_4570]. MetaNetX MNXR94694.
- N-Acetylneuraminate [extracellular space] <=> N-Acetylneuraminate [periplasm]. N-acetylneuraminate transport via diffusion (extracellular to periplasm), encoded by yjhA [ECUMN_4916] or ompF [ECUMN_1123] or ompC [ECUMN_2552]. Rhea 28994, 28993; MetaNetX MNXR95292.
- Adenosine [extracellular space] <=> Adenosine [periplasm]. Adenosine transport via diffusion (extracellular to periplasm), encoded by tsx [ECUMN_0449]. MetaNetX MNXR95460.
- Adenosylcobalamin [extracellular space] + H+ [periplasm] => Adenosylcobalamin [periplasm] + H+ [cytosol]. Adenosylcobalimin transport via ton system (extermal), encoded by btuB [ECUMN_4497] and (tonB [ECUMN_1551] and exbD [ECUMN_3490] and exbB [ECUMN_3491]). MetaNetX MNXR95472.
- Aerobactin minus Fe3 [periplasm] + H+ [periplasm] => Aerobactin minus Fe3 [extracellular space] + H+ [cytosol]. Aerobactin secretion (to extracellular), no gene assigned. MetaNetX MNXR95929.
- Aerobactin [extracellular space] + H+ [periplasm] => Aerobactin [periplasm] + H+ [cytosol]. Aerobactin transport via ton system (extracellular), no gene assigned. MetaNetX MNXR95930.
- Cob(I)alamin [extracellular space] + H+ [periplasm] => Cob(I)alamin [periplasm] + H+ [cytosol]. Cob(1)alamin transport via ton system (extermal), encoded by btuB [ECUMN_4497] and (tonB [ECUMN_1551] and exbD [ECUMN_3490] and exbB [ECUMN_3491]). MetaNetX MNXR96472.
- Cobinamide [extracellular space] + H+ [periplasm] => Cobinamide [periplasm] + H+ [cytosol]. Cobinamide transport via ton system (extermal), encoded by btuB [ECUMN_4497] and (tonB [ECUMN_1551] and exbD [ECUMN_3490] and exbB [ECUMN_3491]). MetaNetX MNXR96468.
- Chloramphenicol [periplasm] + H+ [periplasm] => Chloramphenicol [extracellular space] + H+ [cytosol]. Chloramphenicol transport via TolC system, encoded by acrA [ECUMN_0502] and acrD [ECUMN_2782] and tolC [ECUMN_3520]. MetaNetX MNXR96809.
- Coprogen [extracellular space] + H+ [periplasm] => Coprogen [periplasm] + H+ [cytosol]. Coprogen transport via ton system (extracellular), encoded by fhuE [ECUMN_1280] and (tonB [ECUMN_1551] and exbD [ECUMN_3490] and exbB [ECUMN_3491]). MetaNetX MNXR96875.
- Cu+ [cytosol] + H+ [extracellular space] => Cu+ [extracellular space] + H+ [cytosol]. Copper transport out via proton antiport, encoded by cusC [ECUMN_0662] and cusF [ECUMN_0663] and cusB [ECUMN_0664] and cusA [ECUMN_0665]. MetaNetX MNXR96953.
- Deoxyadenosine [extracellular space] <=> Deoxyadenosine [periplasm]. Deoxyadenosine transport via diffusion (extracellular to periplasm), encoded by tsx [ECUMN_0449]. MetaNetX MNXR97081.
- Doxorubicin [periplasm] + H+ [periplasm] => Doxorubicin [extracellular space] + H+ [cytosol]. Doxorubicin transport via TolC system, encoded by acrA [ECUMN_0502] and acrD [ECUMN_2782] and tolC [ECUMN_3520]. MetaNetX MNXR97761.
- Deoxyuridine [extracellular space] <=> Deoxyuridine [periplasm]. Deoxyuridine transport via diffusion (extracellular to periplasm), encoded by tsx [ECUMN_0449]. MetaNetX MNXR97819.
- Deoxycytidine [extracellular space] <=> Deoxycytidine [periplasm]. Deoxycytidine transport via diffusion (extracellular to periplasm), encoded by tsx [ECUMN_0449]. MetaNetX MNXR97208.
- Dodecanoate (n-C12:0) [extracellular space] => Dodecanoate (n-C12:0) [periplasm]. Fatty acid (dodecanoate) transport via facilitated irreversible diffusion (extracellular to periplasm), encoded by fadL [ECUMN_2684]. MetaNetX MNXR97211.
- Ferric 2,3-dihydroxybenzoylserine [extracellular space] + H+ [periplasm] => Ferric 2,3-dihydroxybenzoylserine [periplasm] + H+ [cytosol]. Ferric 2,3-dihydroxybenzoylserine transport via ton system (extracellular), encoded by (fiu [ECUMN_0949] and (tonB [ECUMN_1551] and exbD [ECUMN_3490] and exbB [ECUMN_3491])) or (cirA [ECUMN_2490] and (tonB [ECUMN_1551] and exbD [ECUMN_3490] and exbB [ECUMN_3491])). MetaNetX MNXR99512.
- Fe(III)hydroxamate [extracellular space] + H+ [periplasm] => Fe(III)hydroxamate [periplasm] + H+ [cytosol]. Fe(III)hydroxamine transport via ton system (extracellular), encoded by fhuA [ECUMN_0147] and (tonB [ECUMN_1551] and exbD [ECUMN_3490] and exbB [ECUMN_3491]). MetaNetX MNXR99521.
- Ferrichrome [extracellular space] + H+ [periplasm] => Ferrichrome [periplasm] + H+ [cytosol]. Ferrichrome transport via ton system (extracellular), encoded by fhuA [ECUMN_0147] and (tonB [ECUMN_1551] and exbD [ECUMN_3490] and exbB [ECUMN_3491]). MetaNetX MNXR99537.
- Fe(III)dicitrate [extracellular space] + H+ [periplasm] => Fe(III)dicitrate [periplasm] + H+ [cytosol]. Ferric-dicitrate transport via ton system (extracellular), encoded by fecA [ECUMN_4860] and (tonB [ECUMN_1551] and exbD [ECUMN_3490] and exbB [ECUMN_3491]). MetaNetX MNXR99509.
- Fe-enterobactin [extracellular space] + H+ [periplasm] => Fe-enterobactin [periplasm] + H+ [cytosol]. Fe-enterobactin transport via ton system (extracellular), encoded by fepA [ECUMN_0676] and (tonB [ECUMN_1551] and exbD [ECUMN_3490] and exbB [ECUMN_3491]). MetaNetX MNXR99549.
- Generic ferrioxamine-Fe-III [extracellular space] + H+ [periplasm] => Generic ferrioxamine-Fe-III [periplasm] + H+ [cytosol]. Ferroxamine transport via ton system (extracellular), encoded by fhuA [ECUMN_0147] and (tonB [ECUMN_1551] and exbD [ECUMN_3490] and exbB [ECUMN_3491]). MetaNetX MNXR143102.
- Fusidic acid [periplasm] + H+ [periplasm] => Fusidic acid [extracellular space] + H+ [cytosol]. Fusidic acid transport via TolC system, encoded by acrA [ECUMN_0502] and acrD [ECUMN_2782] and tolC [ECUMN_3520]. MetaNetX MNXR99718.
- D-Glucose [extracellular space] => D-Glucose [periplasm]. Glucose transport via diffusion (extracellular to periplasm), encoded by lamB [ECUMN_4570]. MetaNetX MNXR100188.
- Guanine [extracellular space] <=> Guanine [periplasm]. Guanine transport via diffusion (extracellular to periplasm), encoded by tsx [ECUMN_0449]. MetaNetX MNXR100465.
- Hexadecanoate (n-C16:0) [extracellular space] => Hexadecanoate (n-C16:0) [periplasm]. Hexadecanoate transport via facilitated irreversible diffusion (extracellular to periplasm), encoded by fadL [ECUMN_2684]. Rhea 45257, 45256; MetaNetX MNXR99101.
- Hexadecenoate (n-C16:1) [extracellular space] => Hexadecenoate (n-C16:1) [periplasm]. Hexadecenoate transport via facilitated irreversible diffusion (extracellular to periplasm), encoded by fadL [ECUMN_2684]. MetaNetX MNXR99102.
- Inosine [extracellular space] <=> Inosine [periplasm]. Inosine transport via diffusion (extracellular to periplasm), encoded by tsx [ECUMN_0449]. MetaNetX MNXR100849.
- Maltotriose [extracellular space] => Maltotriose [periplasm]. Maltotriose transport via diffusion (extracellular to periplasm) irreversible, encoded by lamB [ECUMN_4570]. MetaNetX MNXR101359.
- Maltotetraose [extracellular space] => Maltotetraose [periplasm]. MaltotetraoseMaltotriose transport via diffusion (extracellular to periplasm) irreversible, encoded by lamB [ECUMN_4570]. MetaNetX MNXR101361.
- Maltose [extracellular space] => Maltose [periplasm]. MaltoseMaltotriose transport via diffusion (extracellular to periplasm) irreversible, encoded by lamB [ECUMN_4570]. Rhea 33173, 33172; MetaNetX MNXR101364.
- Maltohexaose [extracellular space] => Maltohexaose [periplasm]. Maltohexaose transport via diffusion (extracellular to periplasm) irreversible, encoded by lamB [ECUMN_4570]. MetaNetX MNXR101354.
- Maltopentaose [extracellular space] => Maltopentaose [periplasm]. MaltopentaoseMaltotriose transport via diffusion (extracellular to periplasm) irreversible, encoded by lamB [ECUMN_4570]. MetaNetX MNXR101356.
- Octadecanoate (n-C18:0) [extracellular space] => Octadecanoate (n-C18:0) [periplasm]. Octadecanoate transport via facilitated irreversible diffusion (extracellular to periplasm), encoded by fadL [ECUMN_2684]. Rhea 39807, 39808; MetaNetX MNXR99109.
- Octadecenoate (n-C18:1) [extracellular space] => Octadecenoate (n-C18:1) [periplasm]. Octadecenoate (n-C18:1) transport via facilitated irreversible diffusion (extracellular to periplasm), encoded by fadL [ECUMN_2684]. Rhea 33658, 33655; MetaNetX MNXR99110.
- Protoheme [periplasm] => Protoheme [extracellular space]. Protoheme transport irreversible out via diffusion (periplasm to extracellular), no gene assigned. MetaNetX MNXR102625.
- H+ [periplasm] + Minocycline [periplasm] => H+ [cytosol] + Minocycline [extracellular space]. Minocycline transport via TolC system, encoded by acrA [ECUMN_0502] and acrD [ECUMN_2782] and tolC [ECUMN_3520]. MetaNetX MNXR101583.
- Myo-Inositol hexakisphosphate [extracellular space] => Myo-Inositol hexakisphosphate [periplasm]. Myo-inositol phosphate transport via diffusion (extracellular to periplasm), no gene assigned. MetaNetX MNXR101585.
- Tetradecanoate (n-C14:0) [extracellular space] => Tetradecanoate (n-C14:0) [periplasm]. Tetradecanoate transport via facilitated irreversible diffusion (extracellular to periplasm), encoded by fadL [ECUMN_2684]. MetaNetX MNXR99092.
- Tetradecenoate (n-C14:1) [extracellular space] => Tetradecenoate (n-C14:1) [periplasm]. Tetradecenoate transport via facilitated irreversible diffusion (extracellular to periplasm), encoded by fadL [ECUMN_2684]. MetaNetX MNXR99096.
- H+ [periplasm] + Tetracycline [periplasm] => H+ [cytosol] + Tetracycline [extracellular space]. Tetracycline transport via TolC system, encoded by acrA [ECUMN_0502] and acrD [ECUMN_2782] and tolC [ECUMN_3520]. MetaNetX MNXR104977.
- Uridine [extracellular space] <=> Uridine [periplasm]. Uridine transport via diffusion (extracellular to periplasm), encoded by tsx [ECUMN_0449]. MetaNetX MNXR105165.
- 4-Hydroxyphenylacetate [extracellular space] <=> 4-Hydroxyphenylacetate [periplasm]. 4-hydroxyphenylacetate transport via diffusion (extracellular to periplasm), encoded by phoE [ECUMN_0307] or ompF [ECUMN_1123] or ompN [ECUMN_1643] or ompC [ECUMN_2552]. MetaNetX MNXR95054.
- Novobiocin [extracellular space] <=> Novobiocin [periplasm]. Novobiocin transport via diffusion (extracellular to periplasm), spontaneous (no gene). Rhea 35178, 35176; MetaNetX MNXR102008.
- H+ [periplasm] + Novobiocin [periplasm] => H+ [cytosol] + Novobiocin [extracellular space]. Novobiocin transport via TolC system, encoded by acrA [ECUMN_0502] and acrD [ECUMN_2782] and tolC [ECUMN_3520]. MetaNetX MNXR102009.
- Rifampin [extracellular space] <=> Rifampin [periplasm]. Rifampin transport via diffusion (extracellular to periplasm), spontaneous (no gene). Rhea 35234, 35231; MetaNetX MNXR104014.
- H+ [periplasm] + Rifampin [periplasm] => H+ [cytosol] + Rifampin [extracellular space]. Rifampin transport via TolC system, encoded by acrA [ECUMN_0502] and acrD [ECUMN_2782] and tolC [ECUMN_3520]. MetaNetX MNXR104015.

Genes: lamB, yjhA, ompF, ompC, tsx, btuB, tonB, exbD, exbB, acrA, acrD, tolC, fhuE, cusC, cusF, cusB, cusA, fadL, fiu, cirA, fhuA, fecA, fepA, phoE, ompN

Subsystem: Transport, Outer Membrane